Cell-dependent and -independent effector mechanisms of complement activation and FcR-mediated killing
Innate Immune Defense Mechanisms by Myeloid Cells That Hamper Cancer Immunotherapy. Els Lebegge, et al. Front Immunol. 2020;11:1395. PMC7363805, F3

Cell-dependent and -independent effector mechanisms of complement activation and FcR-mediated killing. Complement factor- and antibody-opsonized cancer cells can be eliminated through cell-dependent and cell-independent effector mechanisms. CRs and FcRs on phagocytes bind opsonins and antibodies, respectively, on the surface of targeted cancer cells, followed by phagocytosis and/or release of lytic enzymes (granzyme B, perforins) and proinflammatory mediators (TNFα, IFNγ). The classical pathway of complement activation mediates a cell-independent form of lytic cell death by introducing a MAC in the membrane of antibody opsonized target cells that are recognized by complement C1 complex. ADCC, antibody-dependent cell-mediated cytotoxicity; ADCP, antibody-dependent cell-mediated phagocytosis; CDC, complement-dependent cytotoxicity; CDCC, complement-dependent cell-mediated cytotoxicity; CDCP, complement-dependent cell-mediated phagocytosis; CRs, complement receptors; IFNγ, interferon gamma; TNFα, tumor necrosis factor alpha; C5a, complement factor 5a; C3a, complement factor C3a; FcγR, crystallizable fragment receptor gamma; C1, complement factor.

Automatic matches of the figure's words to Homo sapiens gene names (unchecked): TNF, C3, C1QB, C1R, C1QA, C1QC, C1S
